MNXR160519: Peptidoglycan O-acetyltransferase

Reaction: PMF (MNXM01) [side 1] + Peptidoglycan monomer: ditrans,octacis-undecaprenyldiphospho-N-acetyl-(N-acetylglucosaminyl)muramoyl-L-alanyl-gamma-D-isoglutaminyl-L-lysyl-(glycyl)5-D-alanyl-D-alanine (MNXM1093936) [side 1] + acetyl-CoA (MNXM1104266) [side 1] = PMF (MNXM01) [side 2] + Acetylated peptidoglycan monomer (MNXM1093937) [side 1] + CoA (MNXM727276) [side 1]
Not balanced or not checked. Transport between compartments.

The same reaction in each source database:
- BiGG PEPGACT (Peptidoglycan O-acetyltransferase): H+ [cytosol] + Coenzyme A [w] + Acetylated peptidoglycan monomer [w] = Acetyl-CoA [w] + Peptidoglycan monomer: ditrans,octacis-undecaprenyldiphospho-N-acetyl-(N-acetylglucosaminyl)muramoyl-L-alanyl-gamma-D-isoglutaminyl-L-lysyl-(glycyl)5-D-alanyl-D-alanine [w]
